Organism: Homo sapiens

Regulation collected from pathway and interaction resources:
AR (Androgen receptor) regulates transcription of [this gene product] [HTRIdb; PMID 20610535]
E2F4 (Transcription factor E2F4) regulates transcription of [this gene product] [HTRIdb; PMID 17531812]
FOXP3 (Forkhead box protein P3) regulates transcription of [this gene product] [HTRIdb; PMID 20554955]
Binding partners, no direction known: HPCAL1 [HuRI, IntAct; PMID 32296183]

Intercellular roles and location: intracellular, intracellular intercellular related

Target: COLGALT2
Identifier: Q8IYK4
Protein name: Procollagen galactosyltransferase 2